Triacylglycerol (16:0/18:1(11Z)/18:4(5Z,9Z,12Z,15Z)) (cpd30568) in ModelSEED biochemistry

Formed in:
- 1,2-Diacyl-sn-glycerol (1-hexadecanoyl,2-(11Z)-octadecenoyl, 16:0/18:1(11Z)) + coniferonyl-coa <=> CoA + Triacylglycerol (16:0/18:1(11Z)/18:4(5Z,9Z,12Z,15Z)) (rxn34804)
Consumed in:
- H2O + Triacylglycerol (16:0/18:1(11Z)/18:4(5Z,9Z,12Z,15Z)) <=> 1,2-Diacyl-sn-glycerol (1-hexadecanoyl,2-(11Z)-octadecenoyl, 16:0/18:1(11Z)) + coniferonic acid (18:4(5Z,9Z,12Z,15Z)) (rxn35098)